Pathway: 2-deoxy-D-ribose 1-phosphate degradation
Organism: Dictyoglomus turgidum (strain DSM 6724 / Z-1310)

Class: Carbohydrate degradation

Sub-pathway: D-glyceraldehyde 3-phosphate and acetaldehyde from 2-deoxy-alpha-D-ribose 1-phosphate
Step 1 of 2: Phosphopentomutase, gene deoB (Dtur_1472), UniProt B8E109, EC 5.4.2.7
  2-deoxy-alpha-D-ribose 1-phosphate = 2-deoxy-D-ribose 5-phosphate [RHEA:27658]
  alpha-D-ribose 1-phosphate = D-ribose 5-phosphate [RHEA:18793]
  Cofactors: Mn(2+)
  Location: Cytoplasm
  Function: Isomerase that catalyzes the conversion of deoxy-ribose 1-phosphate (dRib-1-P) and ribose 1-phosphate (Rib-1-P) to deoxy-ribose 5-phosphate (dRib-5-P) and ribose 5-phosphate (Rib-5-P), respectively.
  Evidence for the pathway: by sequence model
Step 2 of 2: Deoxyribose-phosphate aldolase, gene deoC (Dtur_1322), UniProt B8E0F1, EC 4.1.2.4
  2-deoxy-D-ribose 5-phosphate = D-glyceraldehyde 3-phosphate + acetaldehyde [RHEA:12821]
  Location: Cytoplasm
  Evidence for the pathway: by sequence model
